MNXR156928: Exchange of MetMetIle

Reaction: Methionyl-Methionyl-Isoleucine (MNXM744798) [side 1] = Methionyl-Methionyl-Isoleucine (MNXM744798) [side 2]
Mass and charge balanced. Transport between compartments.

The same reaction in each source database:
- BiGG EX_metmetile_e (Exchange of MetMetIle): Methionyl-Methionyl-Isoleucine [model boundary] = Methionyl-Methionyl-Isoleucine [extracellular]
